MNXR155506: Diacylglycerol acylhydrolase (16:1(9Z)/14:0)

Reaction: 1,2-Diacyl-sn-glycerol(16:1(9Z)/14:0) (MNXM1091519) + H2O (WATER) = 1-acylglycerol (16:1(9Z)) (MNXM1093333) + tetradecanoate (MNXM314)
Not balanced or not checked.

The same reaction in each source database:
- BiGG DAGAH_HDE_MYRS_c (Diacylglycerol acylhydrolase (16:1(9Z)/14:0)): H+ + Tetradecanoate (n-C14:0) + 1-acylglycerol (16:1(9Z)) = H2O H2O + 1,2-Diacyl-sn-glycerol(16:1(9Z)/14:0)
